5-dehydro-4-deoxy-2-O-sulfo-D-glucuronate (cpd31468) in ModelSEED biochemistry

formula C6H6O9S, charge -2, mass 254.168; SMILES O=C[C@H](OS(=O)(=O)[O-])[C@@H](O)CC(=O)C(=O)[O-]; InChIKey WFKZEQZRFIPKIF-UCORVYFPSA-L

Synonyms: 4-deoxy-2-O-sulfonato-L-threo-hex-5-ulosuronate

MetaCyc CPD-15036; ChEBI 63278

Formed in:
- H2O + 3-(4-deoxy-beta-D-gluc-4-enuronosyl)-2-O-sulfate-N-acetyl-D-galactosamine <=> N-acetyl-D-galactosamine + 5-dehydro-4-deoxy-2-O-sulfo-D-glucuronate (rxn47596)
- H2O + 3-(4-deoxy-beta-D-gluc-4-enuronosyl)-2-O-sulfate-N-acetyl-D-galactosamine <=> N-Acetyl-beta-D-galactosamine + 5-dehydro-4-deoxy-2-O-sulfo-D-glucuronate (rxn50016)